Cell Envelope Biosynthesis in an organism that the file does not name
Subsystem of OptFlux repository model Nmb_iTM560, a genome-scale metabolic model of an organism that the file does not name. It holds 92 reactions and 34 genes.
The model file names no subsystems; reactions are grouped by the subsystem or pathway that their identifiers have in BiGG, VMH, KEGG or MetaCyc, so a group may be only a fragment of its pathway.

1. 3-oxoacyl-[acyl-carrier-protein] reductase (n-C4:0) (3OAR40), EC 1.1.1.100
   Acetoacetyl-ACP + NADPH + H+ <-> (3R)-3-Hydroxyacyl-[acyl-carrier protein] + NADP+  (cytosol)
   Genes: NMB1921 or NMB1702

2. 3-hydroxyacyl-[acyl-carrier-protein] dehydratase (n-C4:0) (3HAD40), EC 4.2.1.58
   (3R)-3-Hydroxyacyl-[acyl-carrier protein] -> H2O + But-2-enoyl-[acyl-carrier protein]  (cytosol)
   Genes: NMB0179

3. Enoyl-[acyl-carrier-protein] reductase (NADH) (n-C4:0) (EAR40x), EC 2.3.1.-
   But-2-enoyl-[acyl-carrier protein] + H+ + NADH -> Butyryl-ACP (n-C4:0ACP) + NAD+  (cytosol)
   Genes: NMB0336

4. 3-oxoacyl-[acyl-carrier-protein] synthase (n-C6:0) (3OAS60), EC 2.3.1.86
   Butyryl-ACP (n-C4:0ACP) + Malonyl-[acyl-carrier protein] + H+ -> ACP + CO2 + 3-Oxohexanoyl-[acyl-carrier protein]  (cytosol)
   Genes: NMB1703 or NMB0219

5. 3-oxoacyl-[acyl-carrier-protein] reductase (n-C6:0) (3OAR60), EC 1.1.1.100, 2.3.1.-, 2.3.1.85
   3-Oxohexanoyl-[acyl-carrier protein] + NADPH + H+ <-> NADP+ + (R)-3-Hydroxyhexanoyl-[acyl-carrier protein]  (cytosol)
   Genes: NMB1921 or NMB1702

6. 3-hydroxyacyl-[acyl-carrier-protein] dehydratase (n-C6:0) (3HAD60), EC 2.3.1.-, 2.3.1.85, 2.3.1.86
   (R)-3-Hydroxyhexanoyl-[acyl-carrier protein] -> H2O + Trans-Hex-2-enoyl-[acyl-carrier protein]  (cytosol)
   Genes: NMB0179

7. Enoyl-[acyl-carrier-protein] reductase (NADH) (n-C6:0) (EAR60x), EC 2.3.1.-
   H+ + NADH + Trans-Hex-2-enoyl-[acyl-carrier protein] -> Hexanoyl-ACP (n-C6:0ACP) + NAD+  (cytosol)
   Genes: NMB0336

8. 3-oxoacyl-[acyl-carrier-protein] synthase (n-C8:0) (3OAS80), EC 2.3.1.86
   Hexanoyl-ACP (n-C6:0ACP) + Malonyl-[acyl-carrier protein] + H+ -> CO2 + 3-Oxooctanoyl-[acyl-carrier protein] + ACP  (cytosol)
   Genes: NMB1703 or NMB0219

9. 3-oxoacyl-[acyl-carrier-protein] reductase (n-C8:0) (3OAR80), EC 1.1.1.100, 2.3.1.-, 2.3.1.85
   3-Oxooctanoyl-[acyl-carrier protein] + H+ + NADPH <-> (R)-3-Hydroxyoctanoyl-[acyl-carrier protein] + NADP+  (cytosol)
   Genes: NMB1921 or NMB1702

10. 3-hydroxyacyl-[acyl-carrier-protein] dehydratase (n-C8:0) (3HAD80), EC 2.3.1.-, 2.3.1.85, 2.3.1.86
   (R)-3-Hydroxyoctanoyl-[acyl-carrier protein] -> H2O + Trans-Oct-2-enoyl-[acyl-carrier protein]  (cytosol)
   Genes: NMB0179

11. Enoyl-[acyl-carrier-protein] reductase (NADH) (n-C8:0) (EAR80x), EC 2.3.1.-
   H+ + NADH + Trans-Oct-2-enoyl-[acyl-carrier protein] -> NAD+ + Octanoyl-ACP (n-C8:0ACP)  (cytosol)
   Genes: NMB0336

12. 3-oxoacyl-[acyl-carrier-protein] synthase (n-C10:0) (3OAS100), EC 2.3.1.86
   H+ + Malonyl-[acyl-carrier protein] + Octanoyl-ACP (n-C8:0ACP) -> 3-Oxodecanoyl-[acyl-carrier protein] + ACP + CO2  (cytosol)
   Genes: NMB1703 or NMB0219

13. 3-oxoacyl-[acyl-carrier-protein] reductase (n-C10:0) (3OAR100), EC 1.1.1.100, 2.3.1.-, 2.3.1.85
   3-Oxodecanoyl-[acyl-carrier protein] + H+ + NADPH <-> (R)-3-Hydroxydecanoyl-[acyl-carrier protein] + NADP+  (cytosol)
   Genes: NMB1921 or NMB1702

14. 3-hydroxyacyl-[acyl-carrier-protein] dehydratase (n-C10:0) (3HAD100), EC 2.3.1.-, 2.3.1.85, 2.3.1.86
   (R)-3-Hydroxydecanoyl-[acyl-carrier protein] -> H2O + Trans-Dec-2-enoyl-[acyl-carrier protein]  (cytosol)
   Genes: NMB0179

15. Enoyl-[acyl-carrier-protein] reductase (NADH) (n-C10:0) (EAR100x), EC 2.3.1.-
   H+ + NADH + Trans-Dec-2-enoyl-[acyl-carrier protein] -> Decanoyl-ACP (n-C10:0ACP) + NAD+  (cytosol)
   Genes: NMB0336

16. 3-oxoacyl-[acyl-carrier-protein] synthase (n-C12:0) (3OAS120), EC 2.3.1.86
   Decanoyl-ACP (n-C10:0ACP) + H+ + Malonyl-[acyl-carrier protein] -> 3-Oxododecanoyl-[acyl-carrier protein] + ACP + CO2  (cytosol)
   Genes: NMB1703 or NMB0219

17. 3-oxoacyl-[acyl-carrier-protein] reductase (n-C12:0) (3OAR120), EC 1.1.1.100, 2.3.1.-, 2.3.1.85
   3-Oxododecanoyl-[acyl-carrier protein] + NADPH + H+ <-> (R)-3-Hydroxydodecanoyl-[acyl-carrier protein] + NADP+  (cytosol)
   Genes: NMB1921 or NMB1702

18. 3-hydroxyacyl-[acyl-carrier-protein] dehydratase (n-C12:0) (3HAD120), EC 2.3.1.-, 2.3.1.85, 2.3.1.86
   (R)-3-Hydroxydodecanoyl-[acyl-carrier protein] -> H2O + Trans-Dodec-2-enoyl-[acyl-carrier protein]  (cytosol)
   Genes: NMB0179

19. Enoyl-[acyl-carrier-protein] reductase (NADH) (n-C12:0) (EAR120x), EC 2.3.1.-
   Trans-Dodec-2-enoyl-[acyl-carrier protein] + H+ + NADH -> NAD+ + Dodecanoyl-ACP (n-C12:0ACP)  (cytosol)
   Genes: NMB0336

20. 3-oxoacyl-[acyl-carrier-protein] synthase (n-C14:0) (3OAS140), EC 2.3.1.86
   Dodecanoyl-ACP (n-C12:0ACP) + H+ + Malonyl-[acyl-carrier protein] -> 3-Oxotetradecanoyl-[acyl-carrier protein] + ACP + CO2  (cytosol)
   Genes: NMB1703 or NMB0219

21. 3-oxoacyl-[acyl-carrier-protein] reductase (n-C14:0) (3OAR140), EC 1.1.1.100, 2.3.1.-, 2.3.1.85
   3-Oxotetradecanoyl-[acyl-carrier protein] + NADPH + H+ <-> NADP+ + (R)-3-Hydroxytetradecanoyl-[acyl-carrier protein]  (cytosol)
   Genes: NMB1921 or NMB1702

22. 3-hydroxyacyl-[acyl-carrier-protein] dehydratase (n-C14:0) (3HAD140), EC 2.3.1.-, 2.3.1.85, 2.3.1.86
   (R)-3-Hydroxytetradecanoyl-[acyl-carrier protein] -> H2O + Trans-Tetradec-2-enoyl-[acyl-carrier protein]  (cytosol)
   Genes: NMB0179

23. Enoyl-[acyl-carrier-protein] reductase (NADH) (n-C14:0) (EAR140x), EC 2.3.1.-
   Trans-Tetradec-2-enoyl-[acyl-carrier protein] + H+ + NADH -> NAD+ + Myristoyl-ACP (n-C14:0ACP)  (cytosol)
   Genes: NMB0336

24. 3-oxoacyl-[acyl-carrier-protein] synthase (n-C16:0) (3OAS160), EC 2.3.1.86
   Malonyl-[acyl-carrier protein] + H+ + Myristoyl-ACP (n-C14:0ACP) -> ACP + CO2 + 3-Oxohexadecanoyl-[acyl-carrier protein]  (cytosol)
   Genes: NMB1703 or NMB0219

25. 3-oxoacyl-[acyl-carrier-protein] reductase (n-C16:0) (3OAR160), EC 1.1.1.100, 2.3.1.-, 2.3.1.85
   3-Oxohexadecanoyl-[acyl-carrier protein] + NADPH + H+ <-> R-3-hydroxypalmitoyl-[acyl-carrier protein] + NADP+  (cytosol)
   Genes: NMB1921 or NMB1702

26. 3-hydroxyacyl-[acyl-carrier-protein] dehydratase (n-C16:0) (3HAD160), EC 2.3.1.-, 2.3.1.85, 2.3.1.86
   R-3-hydroxypalmitoyl-[acyl-carrier protein] -> H2O + Trans-Hexadec-2-enoyl-[acyl-carrier protein]  (cytosol)
   Genes: NMB0179

27. Enoyl-[acyl-carrier-protein] reductase (NADH) (n-C16:0) (EAR160x), EC 1.3.1.9
   Trans-Hexadec-2-enoyl-[acyl-carrier protein] + H+ + NADH -> NAD+ + Palmitoyl-ACP (n-C16:0ACP)  (cytosol)
   Genes: NMB0336

28. 3-oxoacyl-[acyl-carrier-protein] synthase (n-C18:0) (3OAS180), EC 2.3.1.41
   H+ + Malonyl-[acyl-carrier protein] + Palmitoyl-ACP (n-C16:0ACP) -> 3-Oxooctadecanoyl-[acyl-carrier protein] + ACP + CO2  (cytosol)
   Genes: NMB1703 or NMB0219

29. 3-oxoacyl-[acyl-carrier-protein] reductase (n-C18:0) (3OAR180), EC 1.1.1.100
   3-Oxooctadecanoyl-[acyl-carrier protein] + NADPH + H+ <-> NADP+ + (R)-3-Hydroxyoctadecanoyl-[acyl-carrier protein]  (cytosol)
   Genes: NMB1921 or NMB1702

30. 3-hydroxyacyl-[acyl-carrier-protein] dehydratase (n-C18:0) (3HAD180), EC 2.3.1.-, 4.2.1.-, 4.2.1.61
   (R)-3-Hydroxyoctadecanoyl-[acyl-carrier protein] -> H2O + Trans-octadec-2-enoyl-[acyl-carrier protein]  (cytosol)
   Genes: NMB0179

31. Enoyl-[acyl-carrier-protein] reductase (NADH) (n-C18:0) (EAR180x), EC 1.3.1.9
   H+ + NADH + Trans-octadec-2-enoyl-[acyl-carrier protein] -> NAD+ + Octadecanoyl-ACP (n-C18:0ACP)  (cytosol)
   Genes: NMB0336

32. Enoyl-[acyl-carrier-protein] reductase (NADPH) (n-C18:0) (EAR180y), EC 1.3.1.10
   H+ + NADPH + Trans-octadec-2-enoyl-[acyl-carrier protein] -> NADP+ + Octadecanoyl-ACP (n-C18:0ACP)  (cytosol)
   Genes: NMB0336

33. Enoyl-[acyl-carrier-protein] reductase (NADPH) (n-C16:0) (EAR160y), EC 1.3.1.10
   NADPH + H+ + Trans-Hexadec-2-enoyl-[acyl-carrier protein] -> NADP+ + Palmitoyl-ACP (n-C16:0ACP)  (cytosol)
   Genes: NMB0336

34. Enoyl-[acyl-carrier-protein] reductase (NADPH) (n-C14:0) (EAR140y), EC 2.3.1.86
   NADPH + H+ + Trans-Tetradec-2-enoyl-[acyl-carrier protein] -> Myristoyl-ACP (n-C14:0ACP) + NADP+  (cytosol)
   Genes: NMB0336

35. Enoyl-[acyl-carrier-protein] reductase (NADPH) (n-C12:0) (EAR120y), EC 2.3.1.86
   Trans-Dodec-2-enoyl-[acyl-carrier protein] + NADPH + H+ -> Dodecanoyl-ACP (n-C12:0ACP) + NADP+  (cytosol)
   Genes: NMB0336

36. Enoyl-[acyl-carrier-protein] reductase (NADPH) (n-C10:0) (EAR100y), EC 2.3.1.86
   NADPH + H+ + Trans-Dec-2-enoyl-[acyl-carrier protein] -> Decanoyl-ACP (n-C10:0ACP) + NADP+  (cytosol)
   Genes: NMB0336

37. Trans-2-decenoyl-ACP isomerase (T2DECAI)
   Trans-Dec-2-enoyl-[acyl-carrier protein] <-> Cis-dec-3-enoyl-[acyl-carrier protein] (n-C10:1)  (cytosol)
   Genes: Orphan

38. 3-oxoacyl-[acyl-carrier-protein] synthase (n-C12:1) (3OAS121), EC 2.3.1.41
   Cis-dec-3-enoyl-[acyl-carrier protein] (n-C10:1) + H+ + Malonyl-[acyl-carrier protein] -> 3-oxo-cis-dodec-5-enoyl-[acyl-carrier protein] + ACP + CO2  (cytosol)
   Genes: NMB1703 or NMB0219

39. 3-oxoacyl-[acyl-carrier-protein] reductase (n-C12:1) (3OAR121), EC 1.1.1.100
   NADPH + H+ + 3-oxo-cis-dodec-5-enoyl-[acyl-carrier protein] -> (R)-3-hydroxy-cis-dodec-5-enoyl-[acyl-carrier protein] + NADP+  (cytosol)
   Genes: NMB1921 or NMB1702

40. 3-hydroxyacyl-[acyl-carrier-protein] dehydratase (n-C12:1) (3HAD121), EC 4.2.1.61
   (R)-3-hydroxy-cis-dodec-5-enoyl-[acyl-carrier protein] -> H2O + Trans-3-cis-5-dodecenoyl-[acyl-carrier protein]  (cytosol)
   Genes: NMB0179

41. Enoyl-[acyl-carrier-protein] reductase (NADH) (n-C12:1) (EAR121x), EC 1.3.1.9
   Trans-3-cis-5-dodecenoyl-[acyl-carrier protein] + H+ + NADH -> NAD+ + Cis-dodec-5-enoyl-[acyl-carrier protein] (n-C12:1)  (cytosol)
   Genes: NMB0336

42. 3-oxoacyl-[acyl-carrier-protein] synthase (n-C14:1) (3OAS141), EC 2.3.1.41
   Cis-dodec-5-enoyl-[acyl-carrier protein] (n-C12:1) + H+ + Malonyl-[acyl-carrier protein] -> 3-oxo-cis-myristol-7-eoyl-[acyl-carrier protein] + ACP + CO2  (cytosol)
   Genes: NMB1703 or NMB0219

43. 3-oxoacyl-[acyl-carrier-protein] reductase (n-C14:1) (3OAR141), EC 1.1.1.100
   NADPH + H+ + 3-oxo-cis-myristol-7-eoyl-[acyl-carrier protein] -> (R)-3-hydroxy-cis-myristol-7-eoyl-[acyl-carrier protein] + NADP+  (cytosol)
   Genes: NMB1921 or NMB1702

44. 3-hydroxyacyl-[acyl-carrier-protein] dehydratase (n-C14:1) (3HAD141), EC 4.2.1.61
   (R)-3-hydroxy-cis-myristol-7-eoyl-[acyl-carrier protein] -> H2O + Trans-3-cis-7-myristoleoyl-[acyl-carrier protein]  (cytosol)
   Genes: NMB0179

45. Enoyl-[acyl-carrier-protein] reductase (NADH) (n-C14:1) (EAR141x), EC 1.3.1.9
   Trans-3-cis-7-myristoleoyl-[acyl-carrier protein] + NADH + H+ -> Cis-tetradec-7-enoyl-[acyl-carrier protein] (n-C14:1) + NAD+  (cytosol)
   Genes: NMB0336

46. 3-oxoacyl-[acyl-carrier-protein] synthase (n-C16:1) (3OAS161), EC 2.3.1.41
   H+ + Malonyl-[acyl-carrier protein] + Cis-tetradec-7-enoyl-[acyl-carrier protein] (n-C14:1) -> 3-oxo-cis-palm-9-eoyl-[acyl-carrier protein] + ACP + CO2  (cytosol)
   Genes: NMB1703 or NMB0219

47. 3-oxoacyl-[acyl-carrier-protein] reductase (n-C16:1) (3OAR161), EC 1.1.1.100
   NADPH + H+ + 3-oxo-cis-palm-9-eoyl-[acyl-carrier protein] -> (R)-3-hydroxy-cis-palm-9-eoyl-[acyl-carrier protein] + NADP+  (cytosol)
   Genes: NMB1921 or NMB1702

48. 3-hydroxyacyl-[acyl-carrier-protein] dehydratase (n-C16:1) (3HAD161), EC 4.2.1.61
   (R)-3-hydroxy-cis-palm-9-eoyl-[acyl-carrier protein] -> H2O + Trans-3-cis-9-palmitoleoyl-[acyl-carrier protein]  (cytosol)
   Genes: NMB0179

49. Enoyl-[acyl-carrier-protein] reductase (NADH) (n-C16:1) (EAR161x), EC 1.3.1.9
   Trans-3-cis-9-palmitoleoyl-[acyl-carrier protein] + H+ + NADH -> NAD+ + Cis-hexadec-9-enoyl-[acyl-carrier protein] (n-C16:1)  (cytosol)
   Genes: NMB0336

50. Enoyl-[acyl-carrier-protein] reductase (NADPH) (n-C16:1) (EAR161y), EC 1.3.1.10
   NADPH + H+ + Trans-3-cis-9-palmitoleoyl-[acyl-carrier protein] -> NADP+ + Cis-hexadec-9-enoyl-[acyl-carrier protein] (n-C16:1)  (cytosol)
   Genes: NMB0336

51. Enoyl-[acyl-carrier-protein] reductase (NADPH) (n-C14:1) (EAR141y), EC 1.3.1.10
   Trans-3-cis-7-myristoleoyl-[acyl-carrier protein] + NADPH + H+ -> Cis-tetradec-7-enoyl-[acyl-carrier protein] (n-C14:1) + NADP+  (cytosol)
   Genes: NMB0336

52. Enoyl-[acyl-carrier-protein] reductase (NADPH) (n-C12:1) (EAR121y), EC 1.3.1.10
   NADPH + H+ + Trans-3-cis-5-dodecenoyl-[acyl-carrier protein] -> NADP+ + Cis-dodec-5-enoyl-[acyl-carrier protein] (n-C12:1)  (cytosol)
   Genes: NMB0336

53. Enoyl-[acyl-carrier-protein] reductase (NADPH) (n-C8:0) (EAR80y), EC 2.3.1.86
   H+ + NADPH + Trans-Oct-2-enoyl-[acyl-carrier protein] -> NADP+ + Octanoyl-ACP (n-C8:0ACP)  (cytosol)
   Genes: NMB0336

54. Enoyl-[acyl-carrier-protein] reductase (NADPH) (n-C6:0) (EAR60y), EC 2.3.1.86
   H+ + NADPH + Trans-Hex-2-enoyl-[acyl-carrier protein] -> Hexanoyl-ACP (n-C6:0ACP) + NADP+  (cytosol)
   Genes: NMB0336

55. Enoyl-[acyl-carrier-protein] reductase (NADPH) (n-C4:0) (EAR40y), EC 2.3.1.86
   But-2-enoyl-[acyl-carrier protein] + H+ + NADPH -> Butyryl-ACP (n-C4:0ACP) + NADP+  (cytosol)
   Genes: NMB0336

56. D-alanine-D-alanine ligase (reversible) (ALAALAr), EC 6.3.2.4
   2 D-Alanine + ATP C10H12N5O13P3 <-> ADP C10H12N5O10P2 + D-Alanyl-D-alanine + H+ + Phosphate  (cytosol)
   Genes: NMB0424

57. UDP-N-acetylmuramoyl-L-alanyl-D-glutamyl-meso-2,6-diaminopimeloyl-D-alanyl-D-alanine synthetase (UGMDDS), EC 6.3.2.10
   D-Alanyl-D-alanine + ATP C10H12N5O13P3 + UDP-N-acetylmuramoyl-L-alanyl-D-gamma-glutamyl-meso-2,6-diaminopimelate -> ADP C10H12N5O10P2 + H+ + Phosphate + UDP-N-acetylmuramoyl-L-alanyl-D-glutamyl-meso-2,6-diaminopimeloyl-D-alanyl-D-alanine  (cytosol)
   Genes: NMB0416

58. Phospho-N-acetylmuramoyl-pentapeptide-transferase (meso-2,6-diaminopimelate) (PAPPT3), EC 2.7.8.13
   Undecaprenyl phosphate + UDP-N-acetylmuramoyl-L-alanyl-D-glutamyl-meso-2,6-diaminopimeloyl-D-alanyl-D-alanine -> Undecaprenyl-diphospho-N-acetylmuramoyl-L-alanyl-D-glutamyl-meso-2,6-diaminopimeloyl-D-alanyl-D-alanine + UMP C9H11N2O9P  (cytosol)
   Genes: NMB0418

59. UDP-N-acetylglucosamine-N-acetylmuramyl-(pentapeptide)pyrophosphoryl-undecaprenol N-acetylglucosamine transferase (UAGPT3), EC 2.4.1.227
   UDP-N-acetyl-D-glucosamine + Undecaprenyl-diphospho-N-acetylmuramoyl-L-alanyl-D-glutamyl-meso-2,6-diaminopimeloyl-D-alanyl-D-alanine -> H+ + Undecaprenyl-diphospho-N-acetylmuramoyl-(N-acetylglucosamine)-L-ala-D-glu-meso-2,6-diaminopimeloyl-D-ala-D-ala + UDP C9H11N2O12P2  (cytosol)
   Genes: NMB0422

60. Enoyl-[acyl-carrier-protein] reductase (NADH) (n-C18:1) (EAR181x), EC 1.3.1.9
   H+ + NADH + t3c7vaceACP -> NAD+ + oct7eACP  (cytosol)
   Genes: NMB0336

61. Enoyl-[acyl-carrier-protein] reductase (NADPH) (n-C18:1) (EAR181y), EC 1.3.1.10
   H+ + NADPH + t3c7vaceACP -> NADP+ + oct7eACP  (cytosol)
   Genes: NMB0336

62. Fatty-acid-CoA ligase (decanoate transport via vectoral Co-A coupling) (FACOAL100t2pp)
   ATP C10H12N5O13P3 [cytosol] + CoA [cytosol] + Decanoate (n-C10:0) [periplasm] + H+ [periplasm] -> AMP C10H12N5O7P [cytosol] + Decanoyl-CoA (n-C10:0CoA) [cytosol] + H+ [cytosol] + Diphosphate [cytosol]
   Genes: NMB1276 or NMB1555

63. Fatty-acid-CoA ligase (dodecanoate transport via vectoral Co-A coupling) (FACOAL120t2pp)
   ATP C10H12N5O13P3 [cytosol] + CoA [cytosol] + Dodecanoate (n-C12:0) [periplasm] + H+ [periplasm] -> AMP C10H12N5O7P [cytosol] + Dodecanoyl-CoA (n-C12:0CoA) [cytosol] + H+ [cytosol] + Diphosphate [cytosol]
   Genes: NMB1276 or NMB1555

64. Fatty-acid-CoA ligase (tetradecanoate transport via vectoral Co-A coupling) (FACOAL140t2pp)
   ATP C10H12N5O13P3 [cytosol] + CoA [cytosol] + H+ [periplasm] + Tetradecanoate (n-C14:0) [periplasm] -> AMP C10H12N5O7P [cytosol] + H+ [cytosol] + Diphosphate [cytosol] + Tetradecanoyl-CoA (n-C14:0CoA) [cytosol]
   Genes: NMB1276 or NMB1555

65. Fatty-acid-CoA ligase (tetradecenoate transport via vectoral Co-A coupling) (FACOAL141t2pp)
   ATP C10H12N5O13P3 [cytosol] + CoA [cytosol] + H+ [periplasm] + Tetradecenoate (n-C14:1) [periplasm] -> AMP C10H12N5O7P [cytosol] + H+ [cytosol] + Diphosphate [cytosol] + Tetradecenoyl-CoA (n-C14:1CoA) [cytosol]
   Genes: NMB1276 or NMB1555

66. Fatty-acid-CoA ligase (hexadecanoate transport via vectoral Co-A coupling) (FACOAL160t2pp)
   ATP C10H12N5O13P3 [cytosol] + CoA [cytosol] + H+ [periplasm] + Hexadecanoate (n-C16:0) [periplasm] -> AMP C10H12N5O7P [cytosol] + H+ [cytosol] + Palmitoyl-CoA (n-C16:0CoA) [cytosol] + Diphosphate [cytosol]
   Genes: NMB1276 or NMB1555

67. Fatty-acid-CoA ligase (hexadecenoate transport via vectoral Co-A coupling) (FACOAL161t2pp)
   ATP C10H12N5O13P3 [cytosol] + CoA [cytosol] + H+ [periplasm] + Hexadecenoate (n-C16:1) [periplasm] -> AMP C10H12N5O7P [cytosol] + H+ [cytosol] + Hexadecenoyl-CoA (n-C16:1CoA) [cytosol] + Diphosphate [cytosol]
   Genes: NMB1276 or NMB1555

68. Fatty-acid-CoA ligase (octadecanoate transport via vectoral Co-A coupling) (FACOAL180t2pp)
   ATP C10H12N5O13P3 [cytosol] + CoA [cytosol] + H+ [periplasm] + Octadecanoate (n-C18:0) [periplasm] -> AMP C10H12N5O7P [cytosol] + H+ [cytosol] + Diphosphate [cytosol] + Stearoyl-CoA (n-C18:0CoA) [cytosol]
   Genes: NMB1276 or NMB1555

69. Fatty-acid-CoA ligase (octadecenoate transport via vectoral Co-A coupling) (FACOAL181t2pp)
   ATP C10H12N5O13P3 [cytosol] + CoA [cytosol] + H+ [periplasm] + Octadecenoate (n-C18:1) [periplasm] -> AMP C10H12N5O7P [cytosol] + H+ [cytosol] + Octadecenoyl-CoA (n-C18:1CoA) [cytosol] + Diphosphate [cytosol]
   Genes: NMB1276 or NMB1555

70. Fatty-acid-CoA ligase (hexanoate transport via vectoral Co-A coupling) (FACOAL60t2pp)
   ATP C10H12N5O13P3 [cytosol] + CoA [cytosol] + H+ [periplasm] + Hexanoate (n-C6:0) [periplasm] -> AMP C10H12N5O7P [cytosol] + H+ [cytosol] + Hexanoyl-CoA (n-C6:0CoA) [cytosol] + Diphosphate [cytosol]
   Genes: NMB1276 or NMB1555

71. Fatty-acid-CoA ligase (octanoate transport via vectoral Co-A coupling) (FACOAL80t2pp)
   ATP C10H12N5O13P3 [cytosol] + CoA [cytosol] + H+ [periplasm] + Octanoate (n-C8:0) [periplasm] -> AMP C10H12N5O7P [cytosol] + H+ [cytosol] + Octanoyl-CoA (n-C8:0CoA) [cytosol] + Diphosphate [cytosol]
   Genes: NMB1276 or NMB1555

72. Glucosamine-1-phosphate N-acetyltransferase (G1PACT), EC 2.3.1.157, 2.3.1.4
   Acetyl-CoA + D-Glucosamine 1-phosphate -> N-Acetyl-D-glucosamine 1-phosphate + CoA + H+  (cytosol)
   Genes: NMB0038 or NMB1801

73. UDP-N-acetylglucosamine diphosphorylase (UAGDP), EC 2.7.7.23
   N-Acetyl-D-glucosamine 1-phosphate + H+ + UTP C9H11N2O15P3 -> Diphosphate + UDP-N-acetyl-D-glucosamine  (cytosol)
   Genes: NMB0038

74. UDP-N-acetylglucosamine:undecaprenylphosphate N-acetylglucosamine -1-phosphate transferase (ACGAMT)
   UDP-N-acetyl-D-glucosamine + Undecaprenyl phosphate -> UMP C9H11N2O9P + Undecaprenyl diphospho N-acetyl-glucosamine  (cytosol)
   Genes: NMB0418

75. UDP-N-acetylglucosamine 1-carboxyvinyltransferase (UAGCVT), EC 2.5.1.7
   Phosphoenolpyruvate + UDP-N-acetyl-D-glucosamine -> Phosphate + UDP-N-acetyl-3-O-(1-carboxyvinyl)-D-glucosamine  (cytosol)
   Genes: NMB0011

76. UDP-N-acetylenolpyruvoylglucosamine reductase (UAPGR), EC 1.3.1.98
   H+ + NADPH + UDP-N-acetyl-3-O-(1-carboxyvinyl)-D-glucosamine + 1e-07 FAD -> NADP+ + UDP-N-acetylmuramate  (cytosol)
   Genes: NMB0811

77. UDP-N-acetylmuramoyl-L-alanine synthetase (UAMAS), EC 6.3.2.8
   L-Alanine + ATP C10H12N5O13P3 + UDP-N-acetylmuramate -> ADP C10H12N5O10P2 + H+ + Phosphate + UDP-N-acetylmuramoyl-L-alanine  (cytosol)
   Genes: NMB0423

78. UDP-N-acetylmuramoyl-L-alanyl-D-glutamate synthetase (UAMAGS), EC 6.3.2.9
   ATP C10H12N5O13P3 + D-Glutamate + UDP-N-acetylmuramoyl-L-alanine -> ADP C10H12N5O10P2 + H+ + Phosphate + UDP-N-acetylmuramoyl-L-alanyl-D-glutamate  (cytosol)
   Genes: NMB0420

79. UDP-N-acetylmuramoyl-L-alanyl-D-glutamyl-meso-2,6-diaminopimelate synthetase (UAAGDS), EC 6.3.2.13
   26dap_M + ATP C10H12N5O13P3 + UDP-N-acetylmuramoyl-L-alanyl-D-glutamate -> ADP C10H12N5O10P2 + H+ + Phosphate + UDP-N-acetylmuramoyl-L-alanyl-D-gamma-glutamyl-meso-2,6-diaminopimelate  (cytosol)
   Genes: NMB0414

80. Glucose-1-phosphate thymidylyltransferase (G1PTT), EC 2.7.7.24
   DTTP C10H13N2O14P3 + D-Glucose 1-phosphate + H+ -> DTDPglucose + Diphosphate  (cytosol)
   Genes: NMB0062 or NMB0080

81. DTDPglucose 4,6-dehydratase (TDPGDH), EC 4.2.1.46
   DTDPglucose -> DTDP-4-dehydro-6-deoxy-D-glucose + H2O  (cytosol)
   Genes: NMB0063 or NMB0079

82. DTDP-4-dehydrorhamnose 3,5-epimerase (TDPDRE), EC 5.1.3.13
   DTDP-4-dehydro-6-deoxy-D-glucose -> DTDP-4-dehydro-6-deoxy-L-mannose  (cytosol)
   Genes: NMB0081

83. DTDP-4-dehydrorhamnose reductase (TDPDRR), EC 1.1.1.133
   DTDP-4-dehydro-6-deoxy-L-mannose + H+ + NADPH -> DTDP-L-rhamnose + NADP+  (cytosol)
   Genes: NMB0756

84. UTP-glucose-1-phosphate uridylyltransferase (irreversible) (GALUi), EC 2.7.7.64, 2.7.7.9
   D-Glucose 1-phosphate + H+ + UTP C9H11N2O15P3 -> Diphosphate + UDPglucose  (cytosol)
   Genes: NMB0638

85. Glutamine-fructose-6-phosphate transaminase (GF6PTA), EC 2.6.1.16
   D-Fructose 6-phosphate + L-Glutamine -> D-Glucosamine 6-phosphate + L-Glutamate  (cytosol)
   Genes: NMB0031

86. Phosphoglucosamine mutase (PGAMT), EC 5.4.2.10
   D-Glucosamine 1-phosphate <-> D-Glucosamine 6-phosphate  (cytosol)
   Genes: NMB1690

87. Glutamate racemase (GLUR), EC 5.1.1.3
   D-Glutamate <-> L-Glutamate  (cytosol)
   Genes: NMB0458

88. Myo-inositol 1-phosphatase (MI1PP), EC 3.1.3.25
   H2O + 1D-myo-Inositol 1-phosphate -> Myo-Inositol + Phosphate  (cytosol)
   Genes: NMB1924 or NMB1347

89. Undecaprenyl-diphosphatase (UDCPDP)
   H2O + Undecaprenyl diphosphate -> H+ + Phosphate + Undecaprenyl phosphate  (cytosol)
   Genes: NMB0408

90. Undecaprenyl-diphosphatase (periplasm) (UDCPDPpp)
   H2O + Undecaprenyl diphosphate -> H+ + Phosphate + Undecaprenyl phosphate  (periplasm)
   Genes: NMB0408

91. GDP-mannose phyrophosphatase (GDPMNP), EC 3.6.1.-, 3.6.1.21
   GDP-D-mannose + H2O <-> 2 H+ + D-Mannose 1-phosphate + GMP C10H12N5O8P  (cytosol)
   Genes: Orphan

92. Mannose-1-phosphate guanylyltransferase (GDP) (MAN1PT2), EC 2.7.7.22
   GDP C10H12N5O11P2 + H+ + D-Mannose 1-phosphate -> GDP-D-mannose + Phosphate  (cytosol)
   Genes: NMB1841

Genes: NMB0179, NMB1921, NMB1702, NMB1703, NMB0219, NMB0418, NMB0424, NMB0336, NMB1276, NMB1555, NMB0038, NMB1801, NMB0062, NMB0080, NMB0638, Orphan, NMB0031, NMB0458, NMB1841, NMB1924, NMB1347, NMB1690, NMB0081, NMB0756, NMB0063, NMB0079, NMB0414, NMB0011, NMB0422, NMB0420, NMB0423, NMB0811, NMB0408, NMB0416